Measured equilibrium constants and enthalpies of enzyme-catalysed reactions
(R,S)-malyl-CoA(aq) = acetyl-CoA(aq) + glyoxylate(aq)
  Hersh L.B.; J. Biol. Chem.; 248 7295 (1973). Buffer: Tris (0.05 mol dm-3) + HCl.
  - K' 0.0029, T 303.15 K, pH 7.4, rating B

Thermodynamics of the reactions of malyl-CoA lyase (EC 4.1.3.24), NIST TECRDB.